PI3K/AKT and HSP90 interacted with ERK1/2 when THP-1-derived macrophages were treated with the novel NP-siRNA liposomes at 12.5 μg/mL for 24 hours.Notes: The proteomic response was determined by SILAC, and pathways were analyzed using IPA
Novel targeting of PEGylated liposomes for codelivery of TGF-β1 siRNA and four antitubercular drugs to human macrophages for the treatment of mycobacterial infection: a quantitative proteomic study. Ning-Kui Niu, et al. Drug Des Devel Ther. 2015;9:4441-4470. PMC4535548, F14

The PI3K/AKT and HSP90 interacted with ERK1/2 when THP-1-derived macrophages were treated with the novel NP-siRNA liposomes at 12.5 μg/mL for 24 hours.Notes: The proteomic response was determined by SILAC, and pathways were analyzed using IPA. Red indicates an upregulation; green indicates a downregulation. The intensity of green and red colors indicates the degree of down- or upregulation. Solid arrow indicates direct interaction, and dashed arrow indicates indirect interaction.Abbreviations: AKT, protein kinase B; ERK, extracellular signal-regulated kinase; HSP90, heat shock protein 90; IPA, ingenuity pathway analysis; NF-κB, nuclear factor-κB; NP, nanoparticle; PI3K, phosphoinositide 3-kinase; SILAC, stable isotope labeling with amino acids in cell culture; siRNA, small interfering RNA.

Possible Homo sapiens genes, matched automatically to the figure's text: ILK, PTEN, PDK1, MCL1, TSC1, BAD, MDM2, TSC2, RHEB, NANOG, MTOR, EIF4E
